Nt5c1b (MGI:MGI:1918131)
GO-CAM causal activity model. Organism: Mus musculus.

Annotated activities:
- Nt5c1b has 5'-nucleotidase activity [PMID 11690631]
- Nt5c1b acts causally upstream of or within nucleoside metabolic process [PMID 11690631]
Other statements:
- Nt5c1b (located in cytosol) [PMID 11690631]